# Bladder cancer
KEGG disease H00022
Category: Cancer

The urothelium covers the luminal surface of almost the entire urinary tract, extending from the renal pelvis, through the ureter and bladder, to the proximal urethra. The majority of urothelial carcinoma are bladder carcinomas, and urothelial carcinomas of the renal pelvis and ureter account for only approximately 7% of the total. Urothelial tumours arise and evolve through divergent phenotypic pathways. Some tumours progress from urothelial hyperplasia to low-grade non-invasive superficial papillary tumours. More aggressive variants arise either from flat, high-grade carcinoma in situ (CIS) and progress to invasive tumours, or they arise de novo as invasive tumours. Low-grade papillary tumors frequently show a constitutive activation of the receptor tyrosine kinase-Ras pathway, exhibiting activating mutations in the HRAS and fibroblast growth factor receptor 3 (FGFR3) genes. In contrast, CIS and invasive tumors frequently show alterations in the TP53 and RB genes and pathways. Invasion and metastases are promoted by several factors that alter the tumour microenvironment, including the aberrant expression of E-cadherins (E-cad), matrix metalloproteinases (MMPs), angiogenic factors such as vascular endothelial growth factor (VEGF).

## Genes
* HRAS (activating mutation) (HRas proto-oncogene, GTPase)
* KRAS (activating mutation) (KRAS proto-oncogene, GTPase)
* FGFR3 (activating mutation) (fibroblast growth factor receptor 3)
* p16/INK4A (homozygous deletion or hypermethylation) (cyclin dependent kinase inhibitor 2A)
* p53 (inactivating mutation or deletion) (tumor protein p53)
* RB1 (deletion or hyperphosphorylation) (RB transcriptional corepressor 1)
* EGFR (overexpression) (epidermal growth factor receptor)
* ERBB2 (overexpression) (erb-b2 receptor tyrosine kinase 2)
* RASSF1 (hypermethylation) (Ras association domain family member 1)
* DAPK1 (hypermethylation) (death associated protein kinase 1)

## Networks
* Bladder cancer (nt06265)

## Drugs
* Thiotepa
* Doxorubicin hydrochloride
* Valrubicin
* Mitomycin
* Erdafitinib (FGFR3 or FGFR2 genetic alterations)
* Nivolumab
* Pembrolizumab
* Pembrolizumab and berahyaluronidase alfa
* Avelumab
* Atezolizumab
* Enfortumab vedotin
* Cisplatin
* Nadofaragene firadenovec
* Nogapendekin alfa inbakicept

## Disease pathway maps
* Bladder cancer (hsa05219)

## Classification
* Human diseases in ICD-11 classification > 02 Neoplasms > Malignant neoplasms, except primary neoplasms of lymphoid, haematopoietic, central nervous system or related tissues > Malignant neoplasms, stated or presumed to be primary, of specified sites, except of lymphoid, haematopoietic, central nervous system or related tissues > Malignant neoplasms of urinary tract > 2C94  Malignant neoplasms of bladder
* Pathway-based classification of diseases > Signal transduction > nt06526  MAPK signaling
* Tumor markers [br08442.html]
* Cancer-associated carbohydrates [br08441.html]

## Cross-references
* ICD-11: 2C94.2
* MeSH: D001749
* OMIM: 109800

## References
* Wu XR. Urothelial tumorigenesis: a tale of divergent pathways. Nat Rev Cancer 5:713-25 (2005) doi:10.1038/nrc1697
* Sugano K and Kakizoe T. Genetic alterations in bladder cancer and their clinical applications in molecular tumor staging. Nat Clin Pract Urol 3:642-52 (2006) doi:10.1038/ncpuro0649
* Wolff EM et al. Mechanisms of Disease: genetic and epigenetic alterations that drive bladder cancer. Nat Clin Pract Urol 2:502-10 (2005) doi:10.1038/ncpuro0318
* Mitra AP et al. Molecular pathways in invasive bladder cancer: new insights into mechanisms, progression, and target identification. J Clin Oncol 24:5552-64 (2006) doi:10.1200/JCO.2006.08.2073
* Schottenfeld D and Beebe-Dimmer JL. Advances in cancer epidemiology: understanding causal mechanisms and the evidence for implementing interventions. Annu Rev Public Health 26:37-60 (2005) doi:10.1146/annurev.publhealth.26.021304.144402
* Boffetta P et al. Cancer risk from occupational and environmental exposure to polycyclic aromatic hydrocarbons. Cancer Causes Control 8:444-72 (1997) PMID:9498904
* Luch A. Nature and nurture - lessons from chemical carcinogenesis. Nat Rev Cancer 5:113-25 (2005) doi:10.1038/nrc1546
* Burger MS et al. DNA damage in human transitional cell carcinoma cells after exposure to the proximate metabolite of the bladder carcinogen 4-aminobiphenyl. Environ Mol Mutagen 38:1-11 (2001) doi:10.1002/em.1044
* Rossman TG. Mechanism of arsenic carcinogenesis: an integrated approach. Mutat Res 533:37-65 (2003) doi:10.1016/j.mrfmmm.2003.07.009
* Vineis P and Pirastu R. Aromatic amines and cancer. Cancer Causes Control 8:346-55 (1997) PMID:9498898
* Golka K et al. Occupational exposure and urological cancer. World J Urol 21:382-91 (2004) doi:10.1007/s00345-003-0377-5
* Abnet CC. Carcinogenic food contaminants. Cancer Invest 25:189-96 (2007) doi:10.1080/07357900701208733
* Olfert SM et al. An updated review of the literature: risk factors for bladder cancer with focus on occupational exposures. South Med J 99:1256-63 (2006) doi:10.1097/01.smj.0000247266.10393.72
* Verma DK et al. Translating evidence about occupational conditions into strategies for prevention. Occup Environ Med 59:205-13; quiz 214 (2002) doi:10.1136/oem.59.3.156
* Nortier JL and Vanherweghem JL. Renal interstitial fibrosis and urothelial carcinoma associated with the use of a Chinese herb (Aristolochia fangchi). Toxicology 181-182:577-80 (2002) doi:10.1016/S0300-483X(02)00486-9
* Zhou S et al. Herbal bioactivation: the good, the bad and the ugly. Life Sci 74:935-68 (2004) doi:10.1016/j.lfs.2003.09.035
* Stern FB et al. Proportionate mortality among unionized roofers and waterproofers.
* Nekolla EA et al. Malignancies in patients treated with high doses of radium-224. Radiat Res 152:S3-7 (1999) doi:10.2307/3580102
* Wogan GN et al. Environmental and chemical carcinogenesis. Semin Cancer Biol 14:473-86 (2004) doi:10.1016/j.semcancer.2004.06.010
* Sasco AJ et al. Tobacco smoking and cancer: a brief review of recent epidemiological evidence. Lung Cancer 45 Suppl 2:S3-9 (2004) doi:10.1016/j.lungcan.2004.07.998
* Berrington de Gonzalez A and Darby S. Risk of cancer from diagnostic X-rays: estimates for the UK and 14 other countries. Lancet 363:345-51 (2004) doi:10.1016/S0140-6736(04)15433-0
* Grimmond SM et al. Detection of a rare point mutation in Ki-ras of a human bladder cancer xenograft by polymerase chain reaction and direct sequencing. Urol Res 20:121-6 (1992) PMID:1553789
